PA1196 regulon
Pseudomonas aeruginosa PAO1, Abasy Atlas

Regulator gene: transcriptional regulator

Activated targets (1):
- PA1195, hypothetical protein: strong evidence
